hsa-miR-595
Mus musculus, miRTarBase

Content: experimentally tested microRNA to target interactions; genes are those of the organism named

Weak evidence from HITS-CLIP聽, PMID 24038734 (1):
Unc5b
